A KEGG ortholog group

[Pathways]
- Ubiquitin mediated proteolysis (map04120)

[Diseases]
- ACCES syndrome (H02758)

[Functional classification]
- KEGG Orthology (KO) > Brite Hierarchies > Protein families: genetic information processing > Ubiquitin system
- Enzymes > 6. Ligases > 6.2  Forming carbon-sulfur bonds > 6.2.1  Acid-thiol ligases > 6.2.1.45  E1 ubiquitin-activating enzyme
- Ubiquitin system > Ubiquitin-activating enzymes (E1) > UBL-activating enzymes

The ortholog described above: ubiquitin-like 1-activating enzyme E1 B
KEGG ortholog K10685
Symbol: UBLE1B, SAE2, UBA2
EC: 6.2.1.45

[Genes in model organisms]
- Homo sapiens (human): UBA2
- Mus musculus (house mouse): Uba2
- Drosophila melanogaster (fruit fly): Uba2
- Caenorhabditis elegans (nematode): uba-2
- Saccharomyces cerevisiae (budding yeast): UBA2
- Arabidopsis thaliana (thale cress): SAE2
- Rattus norvegicus (rat): Uba2
- Danio rerio (zebrafish): uba2
- Schizosaccharomyces pombe (fission yeast): uba2
- Oryza sativa japonica (Japanese rice): 4343750

[References]
- Lois LM and Lima CD. Structures of the SUMO E1 provide mechanistic insights into SUMO activation and E2 recruitment to E1. EMBO J 24:439-51 (2005) doi:10.1038/sj.emboj.7600552
